# IQ domain-containing protein H
KEGG ortholog K24842
Symbol: IQCH

[Functional classification]
  KEGG Orthology (KO) > Brite Hierarchies > Protein families: signaling and cellular processes > Domain-containing proteins not elsewhere classified
  Domain-containing proteins not elsewhere classified > Other domain-containing proteins > IQ domain-containing proteins

[Genes in model organisms]
  Homo sapiens (human): IQCH
  Mus musculus (house mouse): Iqch
  Rattus norvegicus (rat): Iqch
  Danio rerio (zebrafish): iqch

[References]
  Yin LL et al. Identification of a novel testis-specific gene and its potential roles in testis development/spermatogenesis. Asian J Androl 7:127-37 (2005) doi:10.1111/j.1745-7262.2005.00041.x
